Organism: Homo sapiens

Regulation collected from pathway and interaction resources:
EGF (Pro-epidermal growth factor) acts on [this complex] [Cellinker; PMID 24269963]

Intercellular roles and location: adhesion, cell adhesion, cell surface, cell surface ligand, ecm, extracellular, intracellular, matrix adhesion, plasma membrane, plasma membrane transmembrane, receptor, transmembrane

Target: EGFR+ERBB4
Identifier: complex of P00533_Q15303